Pathway figure: Mitochondrial Contributions to Hematopoietic Stem Cell Aging
Paper: Mitochondrial Contributions to Hematopoietic Stem Cell Aging. Claudia Morganti, et al. Int J Mol Sci. 2021 Oct;22(20):11117. PMC8537916, F2
Candidate Homo sapiens genes, from OCR of the figure and alias matching: SIRT3, MTOR, WAS, SOD2, SIRT7, AN, NLRP3, IL1B
Candidate Mus musculus genes, from OCR of the figure and alias matching: Sirt3, Mtor, Was, Sod2, Hm, Sirt7, Nlrp3

Caption: Mitochondrial contribution to aging. Aging process shows dysregulation of several pathway involving the direct contribution of mitochondria. Mitochondrial reactive oxygen species (mtROS) accumulate after the impairment of the major antioxidant defense systems, consist of Superoxide dismutase 2 (SOD2) and Catalase, caused by the aged-related loss of FOXO3 and SIRT3 (grey). AKT/mTOR signaling is a key regulator of mitochondrial metabolism and, upon aging, its imbalance causes mtROS accumulation, mitochondrial biogenesis, and an altered metabolism. Inhibition of complex II of the electron transport chain (ETC) leads to oxygen hypersensitivity and premature aging of HSCs (pink). The mitochondrial unfolded protein response system (mtUPR) is affected by the aged-related loss of SIRT7, leading to accumulation of unfolded protein and mitochondrial stress (green). Accumulation of mtROS activates the NOD-, LRR-, and pyrin domain-containing 3 (NLRP3) inflammasome, which triggers the release of inflammatory cytokines, such as IL-1β and IL-18 (orange). Mitochondrial dysfunctions include accumulation of mtDNA mutations in aged HSCs (blue).
